Peptidoglycan recycling in Pasteurella multocida (strain Pm70)

Class: Cell wall biogenesis

Member: Anhydro-N-acetylmuramic acid kinase, gene anmK (PM1831), UniProt Q9CK07, EC 2.7.1.170
  1,6-anhydro-N-acetyl-beta-muramate + ATP + H2O = N-acetyl-D-muramate 6-phosphate + ADP + H(+) [RHEA:24952]
  Evidence for the pathway: by sequence model
Member: N-acetylmuramic acid 6-phosphate etherase, gene murQ (PM1576), UniProt P57951, EC 4.2.1.126
  N-acetyl-D-muramate 6-phosphate + H2O = N-acetyl-D-glucosamine 6-phosphate + (R)-lactate [RHEA:26410]
  Function: Specifically catalyzes the cleavage of the D-lactyl ether substituent of MurNAc 6-phosphate, producing GlcNAc 6-phosphate and D-lactate. Together with AnmK, is also required for the utilization of anhydro-N-acetylmuramic acid (anhMurNAc) either imported from the medium or derived from its own cell wall murein, and thus plays a role in cell wall recycling.
  Evidence for the pathway: by sequence model
Member: N-acetyl-D-glucosamine kinase, gene nagK (PM0675), UniProt Q9CMX5, EC 2.7.1.59
  N-acetyl-D-glucosamine + ATP = N-acetyl-D-glucosamine 6-phosphate + ADP + H(+) [RHEA:17417]
  Function: Catalyzes the phosphorylation of N-acetyl-D-glucosamine (GlcNAc) derived from cell-wall degradation, yielding GlcNAc-6-P.
  Evidence for the pathway: by sequence model
Member: Beta-hexosaminidase, gene nagZ (PM0071), UniProt Q9CPH0, EC 3.2.1.52
  Hydrolysis of terminal non-reducing N-acetyl-D-hexosamine residues in N-acetyl-beta-D-hexosaminides.
  Location: Cytoplasm
  Evidence for the pathway: by sequence model
